NUP43 (nucleoporin 43kDa)
Signalling relations curated in SPIKE. Organism: Homo sapiens.

- Member of: Nuclear Pore Complex (NPC) (complex)
- Interacts with: FXR2 (IP) [PMID 16713569]; SYNCRIP (Y2H) [PMID 12674497]; EIF4G1 [PMID 16556936]; UBXN2B (Y2H) [PMID 12674497]; SPPL3 (Y2H) [PMID 12674497]; YBX1 (Y2H) [PMID 12674497]